RHEA:81519: D-threo-aldose 1-dehydrogenase

Enzyme classification: EC 1.1.1.122, D-threo-aldose 1-dehydrogenase
Equation: D-arabinose + NAD(+) = D-arabinono-1,5-lactone + NADH + H(+)
Participants:
- D-arabinose [D-arabinopyranose]: CHEBI:46994; formula C5H10O5, charge 0; SMILES OC1OC[C@@H](O)[C@@H](O)[C@@H]1O
- NAD(+) [NAD(1−)]: CHEBI:57540; formula C21H26N7O14P2, charge -1; SMILES NC(=O)c1ccc[n+]([C@@H]2O[C@H](COP(=O)([O-])OP(=O)([O-])OC[C@H]3O[C@@H](n4cnc5c(N)ncnc54)[C@H](O)[C@@H]3O)[C@@H](O)[C@H]2O)c1
- D-arabinono-1,5-lactone: CHEBI:194242; formula C5H8O5, charge 0; SMILES O=C1OC[C@@H](O)[C@@H](O)[C@@H]1O
- NADH [NADH(2−)]: CHEBI:57945; formula C21H27N7O14P2, charge -2; SMILES NC(=O)C1=CN([C@@H]2O[C@H](COP(=O)([O-])OP(=O)([O-])OC[C@H]3O[C@@H](n4cnc5c(N)ncnc54)[C@H](O)[C@@H]3O)[C@@H](O)[C@H]2O)C=CC1
- H(+) [hydron]: CHEBI:15378; formula H, charge 1; SMILES [H+]
Reaction SMILES (left to right): OC1OC[C@@H](O)[C@@H](O)[C@@H]1O.NC(=O)C1=CC=C[N+]([C@@H]2O[C@H](COP(=O)([O-])OP(=O)([O-])OC[C@H]3O[C@@H](N4C=NC5=C4N=CN=C5N)[C@H](O)[C@@H]3O)[C@@H](O)[C@H]2O)=C1>>O=C1OC[C@@H](O)[C@@H](O)[C@@H]1O.NC(=O)C1=CN([C@@H]2O[C@H](COP(=O)([O-])OP(=O)([O-])OC[C@H]3O[C@@H](N4C=NC5=C4N=CN=C5N)[C@H](O)[C@@H]3O)[C@@H](O)[C@H]2O)C=CC1.[H+]
Status: approved, chemically balanced.
Gene Ontology function: GO:0047834 D-threo-aldose 1-dehydrogenase activity
Specific form of: a D-threo-aldose + NAD(+) = a D-threo-aldono-1,5-lactone + NADH + H(+) (RHEA:19645)

Enzymes curated in Swiss-Prot (5 proteins, 5 organisms):
- Homo sapiens (Human): HSD17B14, L-fucose dehydrogenase (Q9BPX1; physiological direction left-to-right; experimental; PMID:38944119)
- Oryctolagus cuniculus (Rabbit): HSD17B14, L-fucose dehydrogenase (A0AAT9JA24; physiological direction left-to-right; experimental; PMID:38944119)
- Rattus norvegicus (Rat): Hsd17b14, L-fucose dehydrogenase (A0A8I6GJ95; physiological direction left-to-right; experimental; PMID:38944119)
- Bos taurus (Bovine): HSD17B14, L-fucose dehydrogenase (Q9MYP6; by similarity)
- Mus musculus (Mouse): Hsd17b14, L-fucose dehydrogenase (E9Q3D4; by similarity)

Literature: PMID:38944119
